# ZNF410 (zinc finger protein 410)

Organism: Homo sapiens
Source: CollecTRI2
Regulator class: DNA-binding transcription factor
Content: signed links from curated resources and from text mining of abstracts (ExTRI2); counts in brackets are statements of an increase or a decrease

Activated targets (4):
- SERPINB2 (serpin family B member 2): ExTRI2 (2 up, 0 down); PMID 12370286
- MMP1 (matrix metallopeptidase 1): ExTRI2, TRRUST (3 up, 0 down); PMID 12370286
- CHD4 (chromodomain helicase DNA binding protein 4): ExTRI2, GOA (4 up, 1 down); PMID 33859416, 33301730, 33482089
- GJC1 (gap junction protein gamma 1): ExTRI2; PMID 30078215

Repressed targets (3):
- AMH (anti-Mullerian hormone): ExTRI2; PMID 31089932
- HBG1 (hemoglobin subunit gamma 1): ExTRI2, GOA (0 up, 2 down); PMID 33301730, 33482089
- HBG2 (hemoglobin subunit gamma 2): GOA; PMID 33301730

Targets with no sign in the literature, given a positive sign by the database's default rules (3):
- EPO (erythropoietin): ExTRI2; PMID 8338939
- IGF2 (insulin like growth factor 2): ExTRI2; PMID 25512704
- VDR (vitamin D receptor): ExTRI2; PMID 20383754, 16608887, 21538164, 29966312, 25582168, 16355284, 31682785, 38223006 and 6 more
